Olfr847 (MGI:MGI:3030681)
GO-CAM causal activity model. Organism: Mus musculus.

Annotated activities:
- Or7g29 acts causally upstream of or within sensory perception of smell [PMID 14611657]
- Or7g29 acts causally upstream of or within G protein-coupled receptor signaling pathway [PMID 14611657]
- Or7g29 has olfactory receptor activity [PMID 14611657]
Other statements:
- Or7g29 (located in membrane) [PMID 14611657]